Pathway figure: Schematic representation of the HIV-1 life cycle
Paper: Hijacking of the Ubiquitin/Proteasome Pathway by the HIV Auxiliary Proteins. Tanja Seissler, et al. Viruses. 2017 Nov;9(11):322. PMC5707529, F2
Candidate Homo sapiens genes, from OCR of the figure and alias matching: SERINC3, BST2, TRIM50, SAMHD1, SLFN11, HMX2

Caption: Schematic representation of the HIV-1 life cycle. The main HIV-1 restriction factors and the viral auxiliary proteins that counteract these factors (represented by T bars) are highlighted in red and blue boxes, respectively. See text for a description of the different steps of the life cycle.
